Relations of Homo sapiens ALDH1A1 in PhosphoSitePlus, through Pathway Commons

ALDH1A1 has its phosphorylation controlled by AURKA [PMID 20166139, 22617229, 23312004, 23911959, 24719451, 27251275 and 1 more].